Tigilanol tiglate (USAN/INN)
KEGG drug D11191

Properties:
- Formula: C30H42O10
- Exact mass: 562.2778
- Mol weight: 562.65
- Source: Hylandia dockrillii

Efficacy:
- Antineoplastic, Protein kinase C activator

Targets:
- PRKCB
- PRKCA
- PRKCG

Classification:
- Target-based classification of drugs > Protein kinases > Serine/threonine kinases > AGC group > PRKCA
- Target-based classification of drugs > Protein kinases > Serine/threonine kinases > AGC group > PRKCB
- Target-based classification of drugs > Protein kinases > Serine/threonine kinases > AGC group > PRKCG

Cross-references:
- CAS: 943001-56-7
- PubChem: 384585170
- ChEBI: 194146
